Type: protein
Organism: Homo sapiens

Curated causal relations that act on it:
NCSTN (Nicastrin) up-regulates [this protein] by binding.
  Evidence (PMID 12857757; Homo sapiens, brain): We show that mammalian aph-1 (maph-1), a conserved multipass membrane protein, physically associates with nicastrin and the heterodimers of the presenilin amino- and carboxyl-terminal fragments in human cell lines and in rat brain. Similar to the loss of presenilin or nicastrin, the inactivation of endogenous maph-1 using small interfering rnas results in the decrease of presenilin levels, accumulation of gamma-secretase substrates (app carboxyl-terminal fragments), and reduction of gamma-secretase products (amyloid-beta peptides and the intracellular domains of app and notch).
  Evidence (PMID 12471034; Homo sapiens, brain): We show that mammalian aph-1 (maph-1), a conserved multipass membrane protein, physically associates with nicastrin and the heterodimers of the presenilin amino- and carboxyl-terminal fragments in human cell lines and in rat brain. Similar to the loss of presenilin or nicastrin, the inactivation of endogenous maph-1 using small interfering rnas results in the decrease of presenilin levels, accumulation of gamma-secretase substrates (app carboxyl-terminal fragments), and reduction of gamma-secretase products (amyloid-beta peptides and the intracellular domains of app and notch).
  Evidence (PMID 12297508; Homo sapiens, brain): We show that mammalian aph-1 (maph-1), a conserved multipass membrane protein, physically associates with nicastrin and the heterodimers of the presenilin amino- and carboxyl-terminal fragments in human cell lines and in rat brain. Similar to the loss of presenilin or nicastrin, the inactivation of endogenous maph-1 using small interfering rnas results in the decrease of presenilin levels, accumulation of gamma-secretase substrates (app carboxyl-terminal fragments), and reduction of gamma-secretase products (amyloid-beta peptides and the intracellular domains of app and notch).

Regulated entity: APH1A
Identifier: Q96BI3
Protein name: Gamma-secretase subunit APH-1A